Curated chemical-gene interactions, Comparative Toxicogenomics Database (part 2 of 2)
Organism: Homo sapiens

- [Betulinic Acid co-treated with the compound] results in decreased expression of STAT3 protein modified form (PMID 30136359)
- Niclosamide inhibits the reaction [the compound results in increased phosphorylation of STAT3 protein] (PMID 23894143)
- [Niclosamide inhibits the reaction [the compound results in increased phosphorylation of STAT3 protein]] which results in increased susceptibility to the compound (PMID 23894143)
- STAT3 mRNA results in decreased susceptibility to the compound (PMID 23125191)
- STAT3 mutant form results in increased susceptibility to the compound (PMID 23894143)
- the compound inhibits the reaction [TFAP2A protein binds to ULBP1 promoter] (PMID 21499124, 21951556)
- Tetradecanoylphorbol Acetate inhibits the reaction [the compound inhibits the reaction [TFAP2A protein binds to ULBP1 promoter]] (PMID 21499124, 21951556)
- the compound inhibits the reaction [TGFA protein results in decreased susceptibility to Crizotinib] (PMID 22553343)
- TMED2 mRNA results in decreased susceptibility to the compound (PMID 23125191)
- [Gemcitabine co-treated with the compound] affects the expression of TNFSF8 protein (PMID 24979617)
- [the compound results in decreased susceptibility to the compound] which results in increased expression of TOLLIP mRNA (PMID 27738319)
- the compound promotes the reaction [Arsenic Trioxide results in increased expression of TP53 mRNA] (PMID 29274334)
- the compound promotes the reaction [Resveratrol results in increased expression of TP53 protein] (PMID 25895606)
- Resveratrol promotes the reaction [the compound results in increased expression of TP53 protein] (PMID 25895606)
- [the compound results in decreased susceptibility to the compound] which results in increased expression of TRAF6 mRNA (PMID 27738319)
- TWIST1 protein results in decreased susceptibility to the compound (PMID 30171258)
- Betulinic Acid promotes the reaction [the compound results in decreased expression of TYMS protein] (PMID 30136359)
- the compound promotes the reaction [Betulinic Acid results in decreased expression of TYMS protein] (PMID 30136359)
- Tetradecanoylphorbol Acetate inhibits the reaction [the compound results in increased expression of ULBP1 mRNA] (PMID 21499124, 21951556)

Effects on cell and tissue processes:
- the compound results in decreased activation of protein kinase B activity, in Epithelial Cells, Cell Line, Tumor (PMID 23125191)
- the compound results in decreased activation of protein kinase B activity, in Lung, Cell Line, Tumor (PMID 25895606, 30136359)
- the compound results in decreased activation of protein kinase B activity, in Lung, Epithelial Cells (PMID 23099361)
- MSMO1 protein inhibits the reaction [the compound results in decreased activation of protein kinase B activity], in Epithelial Cells, Cell Line, Tumor (PMID 23125191)
- Resveratrol promotes the reaction [the compound results in decreased activation of protein kinase B activity], in Lung, Cell Line, Tumor (PMID 25895606)
- Arsenic Trioxide promotes the reaction [the compound results in increased apoptotic process], in Pancreas, Cell Line, Tumor (PMID 30983542)
- Colforsin promotes the reaction [the compound results in increased apoptotic process], in Pancreas, Cell Line, Tumor (PMID 30983542)
- [the compound co-treated with bafilomycin A1] results in increased apoptotic process, in Lung, Cell Line, Tumor (PMID 25981168)
- the compound promotes the reaction [Arsenic Trioxide results in increased apoptotic process], in Brain, Cell Line, Tumor (PMID 29274334)
- the compound promotes the reaction [Arsenic Trioxide results in increased apoptotic process], in Pancreas, Cell Line, Tumor (PMID 30983542)
- the compound promotes the reaction [Docetaxel results in increased apoptotic process], in Lung, Cell Line, Tumor (PMID 18186959)
- the compound promotes the reaction [GANT 61 results in increased apoptotic process], in Pancreas, Cell Line, Tumor (PMID 30983542)
- the compound results in decreased apoptotic process, in Pancreas, Cell Line, Tumor (PMID 30983542)
- the compound results in increased apoptotic process, in Colon, Epithelial Cells, Cell Line (PMID 24768708)
- the compound results in increased apoptotic process, in Brain, Cell Line, Tumor (PMID 29274334)
- the compound results in increased apoptotic process, in Endometrium, Cell Line, Tumor (PMID 34463000)
- GANT 61 promotes the reaction [the compound results in increased apoptotic process], in Pancreas, Cell Line, Tumor (PMID 30983542)
- the compound results in decreased aromatase activity, in Breast, MCF-7 Cells (PMID 26141389)
- the compound results in decreased ATP biosynthetic process, in Hepatocytes, Cells, Cultured (PMID 29655783)
- [ATG5 protein affects autophagy] promotes the reaction [the compound results in increased cell death], in Lung, Cell Line, Tumor (PMID 21655094)
- [Chloroquine results in decreased autophagy] promotes the reaction [the compound results in increased cell death], in Lung, Cell Line, Tumor (PMID 21655094)
- the compound results in increased autophagy, in Lung, Cell Line, Tumor (PMID 21655094)
- AREG affects the reaction [the compound results in decreased cell cycle], in Lung, Cell Line, Tumor (PMID 18980991)
- the compound results in decreased cell cycle, in Lung, Cell Line, Tumor (PMID 18186959, 18980991)
- betulin promotes the reaction [the compound results in increased cell death], in A549 Cells (PMID 27447558)
- the compound promotes the reaction [betulin results in increased cell death], in A549 Cells (PMID 27447558)
- the compound results in increased cell death, in Lung, Cell Line, Tumor (PMID 21655094, 24518598, 30802432)
- the compound results in increased cell death, in Cell Line, Tumor (PMID 23440206)
- the compound results in increased cell death, in A549 Cells (PMID 27447558)
- [fisetin results in increased susceptibility to the compound] which results in increased cell death, in Lung, Cell Line, Tumor (PMID 30802432)
- PML protein inhibits the reaction [the compound results in increased cell death], in Cell Line, Tumor (PMID 23440206)
- the compound promotes the reaction [Arsenic Trioxide results in decreased cell growth], in Brain, Cell Line, Tumor (PMID 29274334)
- the compound inhibits the reaction [carvacrol results in increased cell population proliferation], in HaCaT Cells (PMID 32535744)
- the compound promotes the reaction [Arsenic Trioxide results in decreased cell population proliferation], in Brain, Cell Line, Tumor (PMID 29274334)
- the compound results in decreased cell population proliferation, in Lung, Cell Line, Tumor (PMID 23894143)
- the compound results in decreased cell population proliferation, in HaCaT Cells (PMID 32535744)
- Niclosamide promotes the reaction [the compound results in decreased cell population proliferation], in Lung, Cell Line, Tumor (PMID 23894143)
- Arsenic Trioxide promotes the reaction [the compound results in decreased cellular metabolic process], in Pancreas, Cell Line, Tumor (PMID 30983542)
- brusatol promotes the reaction [the compound results in decreased cellular metabolic process], in Lung, Cell Line, Tumor (PMID 33465425)
- Colforsin promotes the reaction [the compound results in decreased cellular metabolic process], in Pancreas, Cell Line, Tumor (PMID 30983542)
- the compound promotes the reaction [brusatol results in decreased cellular metabolic process], in Lung, Cell Line, Tumor (PMID 33465425)
- the compound results in decreased cellular metabolic process, in Lung, Cell Line, Tumor (PMID 30171258, 33465425)
- the compound results in decreased cellular metabolic process, in Pancreas, Cell Line, Tumor (PMID 30983542)
- the compound results in decreased cellular metabolic process, in Endometrium, Cell Line, Tumor (PMID 34463000)
- GANT 61 promotes the reaction [the compound results in decreased cellular metabolic process], in Pancreas, Cell Line, Tumor (PMID 30983542)
- Harmine promotes the reaction [the compound results in decreased cellular metabolic process], in Lung, Cell Line, Tumor (PMID 30171258)
- [Ketoconazole results in decreased cellular response to xenobiotic stimulus] which results in decreased susceptibility to the compound, in Skin, Cell Line, Tumor (PMID 23125191)
- the compound results in decreased clearance of cells from fusion plate, in Wharton Jelly, Mesenchymal Stem Cells, Keratinocytes, Spheroids, Cellular, Cells, Cultured (PMID 28898253)
- the compound results in decreased histone H3-K27 acetylation, in Brain, Cell Line, Tumor (PMID 26455392)
- the compound results in increased negative regulation of ATP biosynthetic process, in Intestines, Jejunum, Spheroids, Cellular (PMID 37660997)
- Betulinic Acid promotes the reaction [the compound results in increased negative regulation of cell population proliferation], in Lung, Cell Line, Tumor (PMID 30136359)
- the compound results in increased negative regulation of cell population proliferation, in Lung, Cell Line, Tumor (PMID 30136359)
- the compound results in increased negative regulation of cell population proliferation, in Prostate, Cell Line, Tumor (PMID 29407956)
- the compound results in increased negative regulation of cell population proliferation, in A549 Cells (PMID 29407956)
- the compound results in increased negative regulation of cell population proliferation, in MCF-7 Cells (PMID 29407956)
- the compound results in increased negative regulation of cell population proliferation, in Pancreas, Cell Line, Tumor (PMID 29407956)
- the compound results in increased negative regulation of cell population proliferation, in HT29 Cells (PMID 29407956)
- the compound results in increased negative regulation of double-strand break repair, in Cell Line, Tumor (PMID 23548265)
- the compound results in increased negative regulation of epidermal growth factor-activated receptor activity, in Cell Line, Tumor (PMID 23548265)
- the compound results in increased negative regulation of epidermal growth factor receptor signaling pathway, in Cell Line, Tumor (PMID 23548265)
- Betulinic Acid promotes the reaction [the compound results in increased negative regulation of mitotic cell cycle], in Lung, Cell Line, Tumor (PMID 30136359)
- the compound promotes the reaction [Arsenic Trioxide results in increased negative regulation of mitotic cell cycle], in Brain, Cell Line, Tumor (PMID 29274334)
- the compound promotes the reaction [Betulinic Acid results in increased negative regulation of mitotic cell cycle], in Lung, Cell Line, Tumor (PMID 30136359)
- the compound results in increased negative regulation of mitotic cell cycle, in Lung, Cell Line, Tumor (PMID 30136359)
- the compound results in increased negative regulation of mitotic cell cycle, in Brain, Cell Line, Tumor (PMID 29274334)
- BBC3 protein promotes the reaction [[the compound co-treated with Resveratrol] results in increased positive regulation of apoptotic process], in Lung, Cell Line, Tumor (PMID 25895606)
- benzyloxycarbonyl-valyl-alanyl-aspartyl-fluoromethane inhibits the reaction [[the compound co-treated with Resveratrol] results in increased positive regulation of apoptotic process], in Lung, Cell Line, Tumor (PMID 25895606)
- Betulinic Acid promotes the reaction [the compound results in increased positive regulation of apoptotic process], in Lung, Cell Line, Tumor (PMID 30136359)
- BIRC5 protein inhibits the reaction [[the compound co-treated with Resveratrol] results in increased positive regulation of apoptotic process], in Lung, Cell Line, Tumor (PMID 25895606)
- CYP51A1 mRNA promotes the reaction [the compound results in increased positive regulation of apoptotic process], in Skin, Cell Line, Tumor (PMID 23125191)
- [the compound co-treated with Resveratrol] results in increased positive regulation of apoptotic process, in Lung, Cell Line, Tumor (PMID 25895606)
- the compound promotes the reaction [Betulinic Acid results in increased positive regulation of apoptotic process], in Lung, Cell Line, Tumor (PMID 30136359)
- the compound results in increased positive regulation of apoptotic process, in Cell Line, Tumor (PMID 23548265)
- the compound results in increased positive regulation of apoptotic process, in Skin, Cell Line, Tumor (PMID 23125191)
- the compound results in increased positive regulation of apoptotic process, in Lung, Cell Line, Tumor (PMID 30136359)
- Ketoconazole inhibits the reaction [the compound results in increased positive regulation of apoptotic process], in Skin, Cell Line, Tumor (PMID 23125191)
- MSMO1 protein inhibits the reaction [the compound results in increased positive regulation of apoptotic process], in Skin, Cell Line, Tumor (PMID 23125191)
- the compound results in decreased positive regulation of ATP biosynthetic process, in Wharton Jelly, Mesenchymal Stem Cells, Spheroids, Cellular, Cells, Cultured (PMID 28898253)
- 4,4-dimethylcholesta-8,14,24-trienol promotes the reaction [the compound results in increased positive regulation of cell death], in Skin, Cell Line, Tumor (PMID 23125191)
- 4,4-dimethylcholesta-8,14,24-trienol promotes the reaction [the compound results in increased positive regulation of cell death], in Epithelial Cells, Cell Line, Tumor (PMID 23125191)
- 4,4-dimethylcholesta-8,14-dien-3-ol promotes the reaction [the compound results in increased positive regulation of cell death], in Skin, Cell Line, Tumor (PMID 23125191)
- 4,4-dimethylcholesta-8,14-dien-3-ol promotes the reaction [the compound results in increased positive regulation of cell death], in Epithelial Cells, Cell Line, Tumor (PMID 23125191)
- ARF1 mRNA inhibits the reaction [the compound results in increased positive regulation of cell death], in Skin, Cell Line, Tumor (PMID 23125191)
- ERBB3 mRNA inhibits the reaction [the compound results in increased positive regulation of cell death], in Skin, Cell Line, Tumor (PMID 23125191)
- the compound results in increased positive regulation of cell death, in Epithelial Cells, Cell Line, Tumor (PMID 23125191)
- the compound results in increased positive regulation of cell death, in Lung, Cell Line, Tumor (PMID 23125191)
- MSMO1 protein inhibits the reaction [the compound results in increased positive regulation of cell death], in Lung, Cell Line, Tumor (PMID 23125191)
- MSMO1 protein inhibits the reaction [the compound results in increased positive regulation of cell death], in Epithelial Cells, Cell Line, Tumor (PMID 23125191)
- NSDHL protein inhibits the reaction [the compound results in increased positive regulation of cell death], in Skin, Cell Line, Tumor (PMID 23125191)
- NSDHL protein inhibits the reaction [the compound results in increased positive regulation of cell death], in Lung, Cell Line, Tumor (PMID 23125191)
- NSDHL protein inhibits the reaction [the compound results in increased positive regulation of cell death], in Epithelial Cells, Cell Line, Tumor (PMID 23125191)
- STAT3 mRNA inhibits the reaction [the compound results in increased positive regulation of cell death], in Skin, Cell Line, Tumor (PMID 23125191)
- TMED2 mRNA inhibits the reaction [the compound results in increased positive regulation of cell death], in Skin, Cell Line, Tumor (PMID 23125191)
- the compound promotes the reaction [Resveratrol results in decreased positive regulation of cell population proliferation], in Lung, Cell Line, Tumor (PMID 25895606)
- the compound results in decreased positive regulation of cell population proliferation, in Lung, Cell Line, Tumor (PMID 25895606)
- Resveratrol promotes the reaction [the compound results in decreased positive regulation of cell population proliferation], in Lung, Cell Line, Tumor (PMID 25895606)
- the compound promotes the reaction [Betulinic Acid results in decreased positive regulation of mitochondrial membrane potential], in Lung, Cell Line, Tumor (PMID 30136359)
- the compound results in decreased positive regulation of mitochondrial membrane potential, in Lung, Cell Line, Tumor (PMID 30136359)
- [the compound co-treated with Resveratrol] results in decreased positive regulation of mitotic cell cycle, in Lung, Cell Line, Tumor (PMID 25895606)
- the compound results in increased positive regulation of protein import into nucleus, in Lung, Epithelial Cells (PMID 23099361)
- [the compound results in increased positive regulation of protein import into nucleus] which affects the localization of FOXO3 protein, in Lung, Epithelial Cells (PMID 23099361)
- the compound promotes the reaction [Resveratrol results in increased positive regulation of reactive oxygen species biosynthetic process], in Lung, Cell Line, Tumor (PMID 25895606)
- the compound promotes the reaction [Arsenic Trioxide results in increased reactive oxygen species biosynthetic process], in Brain, Cell Line, Tumor (PMID 29274334)
- the compound affects reactive oxygen species metabolic process, in Endometrium, Cell Line, Tumor (PMID 34463000)
- [the compound affects reactive oxygen species metabolic process] which results in decreased abundance of Reactive Oxygen Species, in Endometrium, Cell Line, Tumor (PMID 34463000)
- the compound affects regulation of mitochondrial membrane potential, in Endometrium, Cell Line, Tumor, Mitochondria (PMID 34463000)
- [Betulinic Acid results in increased response to antineoplastic agent] which results in increased susceptibility to the compound, in Lung, Cell Line, Tumor (PMID 30136359)
- [Gefitinib results in decreased response to antineoplastic agent] which results in decreased susceptibility to the compound, in Mouth, Cell Line, Tumor (PMID 23582742)
- the compound results in increased susceptibility to natural killer cell mediated cytotoxicity, in Colon, Cell Line, Tumor (PMID 21951556)
- the compound results in increased susceptibility to natural killer cell mediated cytotoxicity, in Lung, Cell Line, Tumor (PMID 21499124)
- Arsenic Trioxide promotes the reaction [the compound results in decreased wound healing, spreading of cells], in Brain, Cell Line, Tumor (PMID 29274334)
- the compound promotes the reaction [Arsenic Trioxide results in decreased wound healing, spreading of cells], in Brain, Cell Line, Tumor (PMID 29274334)
- the compound results in decreased wound healing, spreading of cells, in Brain, Cell Line, Tumor (PMID 29274334)

Compound: Erlotinib Hydrochloride (MeSH D000069347)
